Regulated entity: SELL
Type: protein
Organism: Homo sapiens
Identifier: P14151
Protein name: L-selectin

Curated causal relations that act on it:
- C5AR1 (C5a anaphylatoxin chemotactic receptor 1) represses the expression of SELL (indirect).
  Evidence (PMID 1847994): The C5a receptor mediates the pro-inflammatory and chemotactic actions of the complement anaphylatoxin C5a. In addition to stimulating chemotaxis, granule enzyme release and superoxide anion production, this receptor stimulates upregulation of expression and activity of the adhesion molecule MAC-1, and of CR1, and a decrease in cell-surface glycoprotein 100MEL-14 on neutrophils.
- C5AR2 (C5a anaphylatoxin chemotactic receptor 2) represses the expression of SELL (indirect).
  Evidence (PMID 1847994): The C5a receptor mediates the pro-inflammatory and chemotactic actions of the complement anaphylatoxin C5a. In addition to stimulating chemotaxis, granule enzyme release and superoxide anion production, this receptor stimulates upregulation of expression and activity of the adhesion molecule MAC-1, and of CR1, and a decrease in cell-surface glycoprotein 100MEL-14 on neutrophils.